amine (Homo sapiens): relations recorded in HumanCyc
Pathway Commons derived these pairs by rule from the database's reactions. Any PMIDs belong to those reactions, and may not test the pair.

amine is used to produce S-adenosyl-L-homocysteine zwitterion.
amine reacts with S-adenosyl-L-methionine zwitterion.